Text mining of the figure suggests these Homo sapiens genes: MBP, MAPT, ADORA2A, APP, CLTA, KLC1, PSEN1, VDAC1, ENO2, GAPDH, FABP3, SNCA, NOS2, CAMK2B, CPLX2, AKT1, PTEN, TP53, TH, CAMK2A, RANBP9, CFL1, PPARG, FMR1, PKM, HNRNPA1
Text mining of the figure suggests these Mus musculus genes: Mbp, Mapt, Adora2a, App, Clta, Klc1, Psen1, Vdac1, Eno2, Gapdh, Fabp3, Snca, Nos2, Camk2b, Cplx2, Akt1, Pten, Th, Camk2a, Ranbp9, Cfl1, Pparg, Fmr1, Pkm, Hnrnpa1

Caption: Visualization of a protein interaction network identified by Ingenuity Pathway Analysis as being altered by adolescent brain development (p-score = 22). Proteins shown in red were up-regulated in the adult mPFC, proteins in green were up-regulated in the adolescent mPFC, and proteins in yellow indicate statistically significant interaction proteins identified by IPA network analysis. Solid lines indicate a direct interaction, and dashed lines indicate an indirect interaction mediated by additional, non-significant proteins. Asterisks denote proteins that were identified multiple times in the proteomic analysis that have been consolidated into a single point in the functional network. Focus molecule cofilin-1 (CFL1) is indicated in bold.
Paper: Comparison of the adolescent and adult mouse prefrontal cortex proteome. Abigail E. Agoglia, et al. PLoS One. 2017;12(6):e0178391. PMC5453624, F7
Pathway figure: Comparison of the adolescent and adult mouse prefrontal cortex proteome
